Pathway: protoporphyrin-IX biosynthesis
Organism: Actinobacillus pleuropneumoniae serotype 3 (strain JL03)

Class: Porphyrin-containing compound metabolism

Sub-pathway: 5-aminolevulinate from L-glutamyl-tRNA(Glu)
Step 1 of 2: Glutamyl-tRNA reductase, gene hemA (APJL_0425), UniProt B0BTQ9, EC 1.2.1.70
  (S)-4-amino-5-oxopentanoate + tRNA(Glu) + NADP(+) = L-glutamyl-tRNA(Glu) + NADPH + H(+) [RHEA:12344]
  Evidence for the pathway: by sequence model
Step 2 of 2: Glutamate-1-semialdehyde 2,1-aminomutase, gene hemL (APJL_1583), UniProt B0BRF0, EC 5.4.3.8
  (S)-4-amino-5-oxopentanoate = 5-aminolevulinate [RHEA:14265]
  Cofactors: pyridoxal 5'-phosphate
  Location: Cytoplasm
  Evidence for the pathway: by sequence model

Sub-pathway: coproporphyrinogen-III from 5-aminolevulinate
Step 4 of 4: Uroporphyrinogen decarboxylase, gene hemE (APJL_0113), UniProt B0BS17, EC 4.1.1.37
  uroporphyrinogen III + 4 H(+) = coproporphyrinogen III + 4 CO2 [RHEA:19865]
  Location: Cytoplasm
  Function: Catalyzes the decarboxylation of four acetate groups of uroporphyrinogen-III to yield coproporphyrinogen-III.
  Evidence for the pathway: by sequence model
